Curated chemical-gene interactions, Comparative Toxicogenomics Database
Organism: Rattus norvegicus

The compound results in decreased activity of protein:
- Ephx2 (PMID 1500033)

Compound: 4-fluorochalcone oxide (MeSH C071863)
